Type: protein
Organism: Homo sapiens

Targets:
1. [this protein] up-regulates CBP/p300 (complex) by binding. PMID 10207072
2. [this protein] up-regulates CITED1 by binding; acting in NfKb-p65/p50. PMID 9660950
3. [this protein] up-regulates CREBBP by binding; target in CBP/p300. PMID 10207072
4. [this protein] up-regulates EGR1 by binding; acting in NfKb-p65/p50. PMID 10671503
5. [this protein] up-regulates HDAC4 by binding. PMID 15988006
6. [this protein] up-regulates JUN by binding; acting in NfKb-p65/p50. PMID 18174238
7. [this protein] up-regulates SP1 by binding; acting in NfKb-p65/p50. PMID 10671503
8. [this protein] is a component of NfKb-p65/p50 (complex). PMID 9450761
9. [this protein] is a component of REL/[this protein] (complex). PMID 9056676
10. [this protein] is a component of SNAIL/[this protein]/PARP1 (complex). PMID 22223884
11. [this protein] down-regulates the activity of NCOR2 by relocalization. PMID 14982881
12. [this protein] increases the expression of B2M by transcriptional regulation (indirect). PMID 12480693
13. [this protein] increases the expression of BCL2A1 by transcriptional regulation (indirect). PMID 10049356
14. [this protein] increases the expression of CD80 by transcriptional regulation (indirect). PMID 12860928
15. [this protein] increases the expression of IEX-1L by transcriptional regulation (indirect). PMID 9703517
16. [this protein] increases the expression of IL1B by transcriptional regulation. PMID 20975042
17. [this protein] increases the expression of IL6 by transcriptional regulation. PMID 27337441, PMID 17350185
18. [this protein] up-regulates the quantity of MET by transcriptional regulation. PMID 19530226
19. [this protein] increases the expression of TRAF1 by transcriptional regulation (indirect). PMID 9733516
20. [this protein] increases the expression of TRAF2 by transcriptional regulation (indirect). PMID 9733516
21. [this protein] represses the expression of BMP4 by transcriptional regulation. PMID 17350185
22. [this protein] represses the expression of COMT by transcriptional regulation (indirect). PMID 19291302
23. [this protein] down-regulates the activity of IL1B by transcriptional regulation. PMID 23667107
24. [this protein] represses the expression of PCK2 by transcriptional regulation (indirect). PMID 20137375
25. [this protein] acts, with unknown effect, on NPPB by transcriptional regulation (indirect). PMID 15837525

Regulator: RELA
Identifier: Q04206
Protein name: Transcription factor p65